Nitrate reduction (assimilation) in Haemophilus ducreyi (strain 35000HP / ATCC 700724)

Class: Nitrogen metabolism

Member: Cytochrome c-552, gene nrfA (HD_0344), UniProt Q7VNX8, EC 1.7.2.2
  6 Fe(III)-[cytochrome c] + NH4(+) + 2 H2O = 6 Fe(II)-[cytochrome c] + nitrite + 8 H(+) [RHEA:13089]
  Cofactors: Ca(2+), heme c
  Location: Periplasm
  Evidence for the pathway: by sequence model
